ptpra (ZFIN:ZDB-GENE-020107-1)
GO-CAM causal activity model. Organism: Danio rerio.

Annotated activities:
- ptpra acts causally upstream of or within regulation of protein kinase activity [PMID 12086467]
- ptpra acts causally upstream of or within convergent extension involved in gastrulation [PMID 20188722]
- ptpra acts causally upstream of or within retina development in camera-type eye [PMID 11836793]